Organism: Escherichia coli str. K-12 substr. MG1655
Source: Abasy Atlas

Activated targets (11):
- csgD (b1040), CsgD DNA-binding transcriptional dual regulator: strong evidence
- qseC (b3026), QseC sensory histidine kinase: strong evidence
- qseB (b3025), QseB transcriptional activator: strong evidence
- fimB (b4312), regulator for fimA: strong evidence
- hha (b0460), haemolysin expression modulating protein: strong evidence
- cspI (b1552), Qin prophage; cold shock protein: strong evidence
- csgG (b1037), curli secretion channel: strong evidence
- csgF (b1038), curli assembly component: strong evidence
- csgE (b1039), curli transport specificity factor: strong evidence
- dgkA (b4042), DgkA: strong evidence
- tomB (b0461), protein that modulates Hha toxicity: strong evidence

Repressed targets (2):
- yrbL (b3207), predicted protein: strong evidence
- putA (b1014), fused PutA transcriptional repressor / proline dehydrogenase / 1-pyrroline-5-carboxylate dehydrogenase: strong evidence

Regulon: basR regulon
Regulator gene: b4113, DNA-binding transcriptional dual regulator BasR
